Glucose Transporter Defect (SGLT2) (SMP0000184, PW000216)

Organism: Homo sapiens
Category: Metabolite Pathway / Disease

Reactions and transport:
1. Transport: L-Cysteine [Extracellular Space] => L-Cysteine [Cytosol]; transporter: Neutral and basic amino acid transport protein rBAT/B(0,+)-type amino acid transporter 1 (SLC3A1, SLC7A9)
2. Transport: Organic Anion [Cytosol] => Organic Anion [Extracellular Space]; transporter: Solute carrier family 22 member 6 (SLC22A6)
3. Transport: Chloride ion [Cytosol] + Potassium [Cytosol] => Chloride ion [Extracellular Space] + Potassium [Extracellular Space]; transporter: Solute carrier family 12 member 6 (SLC12A6)
4. Transport: Sodium [Extracellular Space] + 2 Chloride ion [Extracellular Space] + Potassium [Extracellular Space] => 2 Chloride ion [Cytosol] + Potassium [Cytosol] + Sodium [Cytosol]; transporter: Solute carrier family 12 member 1 (SLC12A1)
5. Transport: Sodium [Extracellular Space] + Chloride ion [Extracellular Space] => Chloride ion [Cytosol] + Sodium [Cytosol]; transporter: Solute carrier family 12 member 3 (SLC12A3)
6. Transport: Chloride ion [Cytosol] => Chloride ion [Extracellular Space]; transporter: Chloride channel protein ClC-Ka (CLCNKA)
7. Transport: Imino acids [Extracellular Space] + Sodium [Extracellular Space] + Chloride ion [Extracellular Space] => Imino acids [Cytosol] + Chloride ion [Cytosol] + Sodium [Cytosol]; transporter: Sodium- and chloride-dependent transporter XTRP3 (SLC6A20)
8. Transport: 3 Sodium [Cytosol] + 2 Potassium [Extracellular Space] => 3 Sodium [Extracellular Space] + 2 Potassium [Cytosol]; transporter: Sodium/potassium ATPase (ATP1B2, ATP1A1, ATP1B1, FXYD2, ATP1A4, ATP1A2, ATP1B3, ATP1A3)
9. Transport: Organic Cation [Cytosol] => Organic Cation [Extracellular Space]; transporter: Solute carrier family 22 member 2 (SLC22A2)
10. Transport: Sodium [Extracellular Space] => Sodium [Cytosol]; transporter: Epithelial Sodium Channel (SCNN1G, SCNN1D, SCNN1B, SCNN1A)
11. Transport: Large Neutral Amino Acids [Cytosol] => Large Neutral Amino Acids [Extracellular Space]; transporter: SLC3A2/4F2hc Large neutral amino acids transporter small subunit 1 (SLC7A5, SLC3A2), SLC3A2/4F2hc Large neutral amino acids transporter small subunit 2 (SLC7A8, SLC3A2)
12. Transport: Sodium [Extracellular Space] + L-Amino acid [Extracellular Space] => L-Amino acid [Cytosol] + Sodium [Cytosol]; transporter: Excitatory amino acid transporter 3 (SLC1A1)
13. Transport: L-Amino acid [Cytosol] + Sodium [Cytosol] => Sodium [Extracellular Space] + L-Amino acid [Extracellular Space]; transporter: Sodium-coupled neutral amino acid transporter 4 (SLC38A4)
14. Transport: L-Amino acid [Cytosol] + Sodium [Cytosol] => Sodium [Extracellular Space] + L-Amino acid [Extracellular Space]; transporter: SLC3A2/4F2hc Y+L amino acid transporter 2 (SLC3A2, SLC7A6), SLC3A2/4F2hc Y+L amino acid transporter 1 (SLC7A7, SLC3A2)
15. Transport: Hydrogen carbonate [Extracellular Space] => Hydrogen carbonate [Cytosol]
16. Transport: Hydrogen carbonate [Cytosol] => Hydrogen carbonate [Extracellular Space]
17. Transport: Urea [Cytosol] => Urea [Extracellular Space]; transporter: Urea transporter 2 (SLC14A2)
18. Transport: Urea [Extracellular Space] => Urea [Cytosol]; transporter: Urea transporter 2 (SLC14A2)

Linked pathways:
Transcription/Translation (SMP0000019) via Epithelial Sodium Channel, Sodium/potassium ATPase, Active Mineralocorticoid receptor (Homo sapiens)_Aldosterone

Proteins:
Sodium/potassium-transporting ATPase subunit alpha-3 (ATP1A3, P13637); Solute carrier family 22 member 2 (SLC22A2, O15244); ATPase, (Na+)/K+ transporting, beta 4 polypeptide (B7ZKV8); Chloride channel protein ClC-Ka (CLCNKA, P51800); Sodium/potassium-transporting ATPase subunit gamma (FXYD2, P54710); Large neutral amino acids transporter small subunit 2 (SLC7A8, Q9UHI5); Sodium/potassium-transporting ATPase subunit beta-3 (ATP1B3, P54709); Solute carrier family 12 member 6 (SLC12A6, Q9UHW9); Sodium- and chloride-dependent transporter XTRP3 (SLC6A20, Q9NP91); Solute carrier family 22 member 6 (SLC22A6, Q4U2R8); 4F2 cell-surface antigen heavy chain (SLC3A2, P08195); Y+L amino acid transporter 1 (SLC7A7, Q9UM01); Y+L amino acid transporter 2 (SLC7A6, Q92536); Sodium/potassium-transporting ATPase subunit beta-1 (ATP1B1, P05026); Amiloride-sensitive sodium channel subunit delta (SCNN1D, P51172); Solute carrier family 12 member 3 (SLC12A3, P55017); Amiloride-sensitive sodium channel subunit beta (SCNN1B, P51168); Sodium/potassium-transporting ATPase subunit beta-2 (ATP1B2, P14415); Excitatory amino acid transporter 3 (SLC1A1, P43005); Sodium/potassium-transporting ATPase subunit alpha-4 (ATP1A4, Q13733); Urea transporter 2 (SLC14A2, Q15849); Sodium/potassium-transporting ATPase subunit alpha-1 (ATP1A1, P05023); Sodium-coupled neutral amino acid transporter 4 (SLC38A4, Q969I6); Amiloride-sensitive sodium channel subunit alpha (SCNN1A, P37088); B(0,+)-type amino acid transporter 1 (SLC7A9, P82251); Neutral and basic amino acid transport protein rBAT (SLC3A1, Q07837); Large neutral amino acids transporter small subunit 1 (SLC7A5, Q01650); Mineralocorticoid receptor (NR3C2, P08235); Amiloride-sensitive sodium channel subunit gamma (SCNN1G, P51170); Sodium/potassium-transporting ATPase subunit alpha-2 (ATP1A2, P50993); Solute carrier family 12 member 1 (SLC12A1, Q13621)

Metabolites:
Aldosterone; Chloride ion; Hydrogen carbonate; Imino acids; L-Amino acid; L-Cysteine; Large Neutral Amino Acids; Organic Anion; Organic Cation; Potassium; Sodium; Urea

Summary:
SGLT2 is a sodium/glucose co-transporter that exists almost exclusively in kidney tissue. It is responsible for approximately 90% of the kidney's reabsorption of glucose, and can be found in the S1 segment of the proximal convoluted tubule of the nephron. A defect in the SLC5A2 gene that codes for SGLT2 results in glucosuria, due to the inability of most of the glucose to be reabsorbed by the kidney. There are some drugs that inhibit SGLT2 and are used to decrease blood sugar in patients with type 2 diabetes mellitus.

References:
PMID 19965550, PMID 23152292, PMID 25318757, PMID 11473623, PMID 24855283, PMID 8812482, PMID 12112667, PMID 8528245, PMID 2430951, PMID 7536695, PMID 14702039, PMID 12953268, PMID 12539047, PMID 15174025